Dihydro-beta-Erythroidine
Gallus gallus, Comparative Toxicogenomics Database, MeSH D004079

Dihydro-beta-Erythroidine results in increased activity of protein mutant form:
- CHRNA7 (PMID 10082212)
